Ortholog: gamma-glutamylanilide hydrolase
KEGG ortholog K21287
Symbol: atdA2
EC: 3.5.1.123

Reactions catalysed
  N5-Phenyl-L-glutamine + H2O <=> L-Glutamate + Aniline (R11561)

Functional classification
  KEGG Orthology (KO) > Not Included in Pathway or Brite > Unclassified: metabolism > Enzymes with EC numbers
  Enzymes > 3. Hydrolases > 3.5  Acting on carbon-nitrogen bonds, other than peptide bonds > 3.5.1  In linear amides > 3.5.1.123  gamma-glutamylanilide hydrolase

References
  Takeo M et al. Function of a glutamine synthetase-like protein in bacterial aniline oxidation via gamma-glutamylanilide. J Bacteriol 195:4406-14 (2013) doi:10.1128/JB.00397-13
